Smooth Muscle Contraction

Organism: Homo sapiens
Source: Reactome R-HSA-445355; GO: muscle contraction (GO:0006936)

Part of: Muscle contraction

Layers of smooth muscle cells can be found in the walls of numerous organs and tissues within the body. Smooth muscle tissue lacks the striated banding pattern characteristic of skeletal and cardiac muscle. Smooth muscle is triggered to contract by the autonomic nervous system, hormones, autocrine/paracrine agents, local chemical signals, and changes in load or length.
Actin:myosin cross bridging is used to develop force with the influx of calcium ions (Ca2+) initiating contraction. Two separate protein pathways, both triggered by calcium influx contribute to contraction, a calmodulin driven kinase pathway, and a caldesmon driven pathway.
Recent evidence suggests that actin, myosin, and intermediate filaments may be far more volatile then previously suspected, and that changes in these cytoskeletal elements along with alterations of the focal adhesions that anchor these proteins may contribute to the contractile cycle.
Contraction in smooth muscle generally uses a variant of the same sliding filament model found in striated muscle, except in smooth muscle the actin and myosin filaments are anchored to focal adhesions, and dense bodies, spread over the surface of the smooth muscle cell. When actin and myosin move across one another focal adhesions are drawn towards dense bodies, effectively squeezing the cell into a smaller conformation. The sliding is triggered by calcium:caldesmon binding, caldesmon acting in an analogous fashion to troponin in striated muscle. Phosphorylation of myosin light chains also is involved in the initiation of an effective contraction.
PMID: 14627618, 18596210, 10679361

Steps, following the curated links (steps without a link are placed after those that make their inputs):

Step 1: Calcium binds calmodulin
Upon increase in calcium concentration, calmodulin (CaM) is activated by binding to four calcium ions (Crouch and Klee 1980).
4 Ca2+ + CALM1 => CALM1:4xCa2+
Takes place in: cytosol
Where:
  CALM1:4xCa2+ = complex of 4 Ca2+, CALM1
PMID: 7407067
Follows, from another pathway: Transport of Ca++ from platelet dense tubular system to cytoplasm (in Elevation of cytosolic Ca2+ levels); Calcium influx via CRAC (in Elevation of cytosolic Ca2+ levels); IP3R:I(1,4,5)P3 tetramer transports Ca2+ from ER lumen to cytosol (in FCGR3A-mediated IL10 synthesis); Calcium Influx via TRPC1 (in Antigen activates B Cell Receptor (BCR) leading to generation of second messengers); PIEZO1 trimer passively transports cations across the plasma membrane according to their electrochemical gradients (in High laminar flow shear stress activates signaling by PIEZO1 and PECAM1:CDH5:KDR in endothelial cells); TRPV4 tetramer:CALM1:Ca2+ transports calcium ions (Ca2+) from the extracellular region to the cytosol (in High laminar flow shear stress activates signaling by PIEZO1 and PECAM1:CDH5:KDR in endothelial cells)
Followed by: step 2
Leads on, in another pathway, to: Activation of Calcineurin (in FCERI mediated Ca+2 mobilization); Calmodulin binds CAMK4 (in CREB1 phosphorylation through the activation of CaMKII/CaMKK/CaMKIV cascasde); TRPV4 tetramer binds CALM1:Ca2+ (calmodulin:Ca2+) (in High laminar flow shear stress activates signaling by PIEZO1 and PECAM1:CDH5:KDR in endothelial cells); Calcineurin binds NFATC1,2,3 (in Calcineurin activates NFAT); Activated calmodulin binds ADCY1,ADCY8 (in CREB1 phosphorylation through the activation of Adenylate Cyclase); eNOS:Caveolin-1 complex binds to CaM (in eNOS activation); Calmodulin activates Cam-PDE 1 (in Cam-PDE 1 activation); CaMKII binds activated calmodulin (in Long-term potentiation); GRK2 binds CALM1:4Ca2+ (in Calmodulin induced events); Activation of RasGRF (in Ras activation upon Ca2+ influx through NMDA receptor); Inactive catalytic PP2B is activated by the binding of calmodulin (in DARPP-32 events)

Step 2: MYLK (MLCK) Active Calmodulin Binding
Once calcium influx occurs, calmodulin is activated by the binding of calcium. The active calmodulin complex binds and activates the smooth muscle myosin light chain kinase (Hathaway and Adelstein 1979, Webb 2003).
CALM1:4xCa2+ + MYLK(1-1914) => MYLK:Ca2+:CALM1
Takes place in: cytosol
Inhibited by: p-S,T-PAK1,2 (active unit: p-S,T-PAK1,2)
Where:
  MYLK:Ca2+:CALM1 = complex of CALM1:4xCa2+, MYLK(1-1914)
  p-S,T-PAK1,2 = any of p-S141,T402-PAK2, p-S144,T423-PAK1
  p-S141,T402-PAK2: with O-phospho-L-serine at 141, O-phospho-L-threonine at 402
  p-S144,T423-PAK1: with O-phospho-L-serine at 144, O-phospho-L-threonine at 423
PMID: 14627618, 156362
Followed by: step 3
Leads on, in another pathway, to: MYLK (MLCK) phosphorylates MRLCs of the non-muscle myosin II complex (in RHO GTPases activate PAKs)

Step 3: Phosphorylation of Smooth Muscle Myosin Light Chains
The smooth muscle light chain kinase phosphorylates the smooth muscle light chains. This phosphorylation activates the myosin lights chains, effectively allowing contraction to begin.
Smooth Muscle Myosin Light Chain + ATP => ADP + Phosphorylated Smooth Muscle Myosin Light Chain
Takes place in: cytosol
Catalysed by: MYLK:Ca2+:CALM1, myosin light chain kinase activity (EC 2.7.11.18)
Activators (+): CALM1:4xCa2+
Inhibited by: cGMP
Where:
  Smooth Muscle Myosin Light Chain = any of MYL12B, MYL6B, MYL6, MYL9, MYL10, MYL12A, MYL5, MYL7, MYLPF (MYL11)
  Phosphorylated Smooth Muscle Myosin Light Chain = any of p-S20-MYL6B, p-S20-MYL6, p-T19,S20-MYL12B, p-S20-MYL9, p-S,T-MYL10, p-S16-MLRS (MYL11), p-S19-MYL12A, p-S21-MYL5, p-S23-MYL7
  p-S20-MYL6B: with O-phospho-L-serine at 20
  p-S20-MYL6: with O-phospho-L-serine at 20
  p-T19,S20-MYL12B: with O-phospho-L-serine at 20, O-phospho-L-threonine at 19
  p-S20-MYL9: with O-phospho-L-serine at 20
  p-S,T-MYL10: with O-phospho-L-serine, O-phospho-L-threonine
  p-S16-MLRS (MYL11): with O-phospho-L-serine at 16
  p-S19-MYL12A: with O-phospho-L-serine at 19
  p-S21-MYL5: with O-phospho-L-serine at 21
  p-S23-MYL7: with O-phospho-L-serine at 23
  cGMP = 3',5'-cyclic GMP(1-)
PMID: 2764880, 2526655, 3780718
Followed by: step 5

Step 4: Calcium Binds Caldesmon
Caldesmon functions in an analogous fashion to troponin in striated muscle. Once calcium has entered the smooth muscle cell, calcium levels slowly rise. Caldesmon binds calcium, freeing tropomyosin, allowing the tropomyosin to move exposing the active sites on actin for myosin binding.
Ca2+ [cytosol] + Inactive Myosin Actin Contractile Complex [plasma membrane] => Calcium Bound Myosin Actin Complex [plasma membrane]
Where:
  Inactive Myosin Actin Contractile Complex = complex of Tropomyosin, 2 MYH11, LMOD1, integrin:cytoskeletal adhesion complex, smoth muscle F-actin, 4 Phosphorylated Smooth Muscle Myosin Light Chain, CALD1
  Tropomyosin = any of TPM1, TPM3, TPM4, TPM2
  integrin:cytoskeletal adhesion complex = complex of 2 TLN1, VCL(1-1134), ITGA1, SORBS3, SORBS1, PXN, ITGB5
  Calcium Bound Myosin Actin Complex = complex of Tropomyosin, 2 MYH11, Caldesmon:Calcium Complex, LMOD1, integrin:cytoskeletal adhesion complex, smoth muscle F-actin, 4 Phosphorylated Smooth Muscle Myosin Light Chain
  Caldesmon:Calcium Complex = complex of Ca2+, CALD1
PMID: 1930128, 11457814
Followed by: step 5

Step 5: Release Of ADP From Myosin
As soon as the actin and myosin filaments become competent for contraction, the swiveling head of myosin pulls itself along the actin filament. This movement changes the shape of the pocket to which ADP is bound, freeing the ADP molecule.
ADP:Calcium Bound Myosin Actin Complex [plasma membrane] => 2 ADP [cytosol] + Calcium Bound Myosin Actin Complex [plasma membrane]
Where:
  ADP:Calcium Bound Myosin Actin Complex = complex of Tropomyosin, LMOD1, integrin:cytoskeletal adhesion complex, smoth muscle F-actin, p-S759, S789 CALD1:Calcium Complex, ADP Bound Smooth Muscle Myosin Complex
  p-S759, S789 CALD1:Calcium Complex = complex of Ca2+, p-S759, S789 CALD1
  p-S759, S789 CALD1: with O-phospho-L-serine at 759, O-phospho-L-serine at 789
  ADP Bound Smooth Muscle Myosin Complex = complex of 2 MYH11, 2 ADP, 4 Phosphorylated Smooth Muscle Myosin Light Chain
PMID: 2526655, 3780718
Followed by: step 6

Step 6: Myosin Binds ATP
With the expulsion of ADP from the nucleotide binding pocket, ATP, if available will immediately bind myosin. When bound to ATP, the myosin head is in its low-energy configuration and the cross-bridge with the actin filament is disrupted.
p-S CALD1-Calcium Bound Myosin Actin Complex [plasma membrane] + 2 ATP [cytosol] => ATP:Calcium Bound Myosin Actin Complex [plasma membrane]
Where:
  p-S CALD1-Calcium Bound Myosin Actin Complex = complex of Tropomyosin, 2 MYH11, LMOD1, integrin:cytoskeletal adhesion complex, smoth muscle F-actin, p-S759, S789 CALD1:Calcium Complex, 4 Phosphorylated Smooth Muscle Myosin Light Chain
  ATP:Calcium Bound Myosin Actin Complex = complex of Tropomyosin, ATP Bound Smooth Muscle Myosin Complex, LMOD1, integrin:cytoskeletal adhesion complex, smoth muscle F-actin, p-S759, S789 CALD1:Calcium Complex
  ATP Bound Smooth Muscle Myosin Complex = complex of 2 MYH11, 4 Phosphorylated Smooth Muscle Myosin Light Chain, 2 ATP
PMID: 2764880, 2526655, 3780718
Followed by: step 7

Step 7: ATP Hydrolysis By Myosin
Once ATP is bound, myosin, which is an ATPase, uses the energy from the cleavage of the terminal phosphate to pivot the myosin head back, away from the actin filamentous chain. This change in conformation "resets" the myosin molecule, leaving it ready to bind the actin filament once more and slide the myosin filament along the actin filament, continuing the contractile cycle.
ATP:Calcium Bound Myosin Actin Complex [plasma membrane] => ADP:Calcium Bound Myosin Actin Complex [plasma membrane] + 2 Pi [cytosol]
Catalysed by: ATP Bound Smooth Muscle Myosin Complex [cytosol], myosin phosphatase activity (EC 3.1.3.16)
PMID: 2526655, 3780718
Followed by: step 5

Step 8: ALDH2 transforms GTN to NO
In the mid-19th century, nitroglycerin (nitroglycerine, glyceryl trinitrate, GTN) was synthesised by the Italian chemist Ascanio Sobrero (1812–1888) and was discovered to be a powerful vasodilator (Marsh & Marsh 2000), as well as an active ingredient in the manufacture of explosives, mostly dynamite. It was first used to relieve angina in 1867 and was noted to have pharmacological resistance on repeated doses (Daiber & Münzel 2015). Today, GTN is still the treatment of choice for relieving angina. Other organic esters and inorganic nitrates are also used, but the rapid action of GTN and its established efficacy make it the mainstay of angina pectoris relief.
GTN relaxes blood vessels primarily via activation of the soluble guanylyl cyclase (sGC)/cGMP/cGMP-dependent protein kinase (cGK-I) pathway (see reviews Münzel et al. 2003, Daiber & Münzel 2015). The activation of sGC by nitrate-derived nitric oxide (NO) and/or S-nitrosothiol was identified as the principal mechanism of action of organic nitrates such as GTN (Schulz et al. 2002, Opelt et al. 2016). Nitrate generated within the mitochondria is metabolised further by reduction to NO and/or by conversion to S-nitrosothiol (Chen & Stamler 2006, Chen et al. 2002). However, the exact reaction mechanism of this mitochondrial NO production, as well as the NO form which is conveyed from mitochondria to cytosolic sGC, remain unresolved (Mayer & Beretta 2008, Chen & Stamler 2006). Nitrate drug biotransformation pathways to NO and their effects as NO donors across tissues remain ill defined. GTN-induced vasodilation might be mediated by an NO-related species, for example, iron–nitrosyl or S-nitroso species. A significant increase in iron–nitrosyl or S-nitroso species can be seen minutes after oral intake of GTN in human volunteers and animals (Wenzel et al. 2009, Janero et al. 2004).
Mitochondrial aldehyde dehydrogenase 2 (ALDH2) is required for the bioactivation of GTN by the formation of a reactive NO or NO-related intermediate that activates sGC. Conversion of GTN into GDN (1,2-glycerol dinitrate) and nitrite by mitochondrial ALDH2 may be an essential pathway of GTN bioactivation in blood vessels (Kollau et al. 2005). NO binds to a heme group of sGC. Activation of sGC leads to increased bioavailability of cyclic guanosine-3′,-5′-monophosphate (cGMP) and activation of cGMP-dependent protein kinases, such as the cGMP-dependent protein kinase I (cGK-I). cGK-I inhibits the inositol-1,4,5-trisphosphate (IP3)-dependent calcium release from the ER, inhibiting myosin light chain kinase (MLCK) and thereby vasoconstriction. cGKI also phosphorylates Rho and interferes with Rho kinase inhibition of myosin light chain phosphatase (MLCP). MLCP dephosphorylates MLC and enhances SMC relaxation. It is well known that GTN can inhibit mitochondrial ALDH2 activity (Mukerjee & Pietruszko 1994). Chen et al. (Chen et al. 2002) were the first to provide evidence that prolonged treatment with GTN results in GTN tolerance and simultaneous inhibition of mitochondrial ALDH2 in vascular preparations.
Given this uncertainty about the molecular mechanism by which ALDH2 mediates NO synthesis form GTN, the process is annotated here as a single step positively regulated by ALDH2.
2 H+ + GTN => GDN + NO + H2O
Takes place in: mitochondrial matrix
Activators (+): ALDH2 tetramer
Where:
  GTN = nitroglycerin [Guide to Pharmacology:7053]
  GDN = 1,2-dinitroglycerol
  NO = nitric oxide
  ALDH2 tetramer = complex of 4 ALDH2
PMID: 10779131, 15550545, 15377279, 14597579, 11889009, 27679490, 12048254, 17055381, 26261901, 19346443, 18574453, 8063809

Step 9: NO binds to Guanylate Cyclase
Soluble guanylate cyclase (sGC) is a heterodimeric hemoprotein that selectively binds Nitric Oxide (NO). NO binding stimulates the synthesis of cGMP, which then binds to phosphodiesterases (PDE), ion-gated channels, and cGMP-dependent protein kinases (cGK) to regulate several physiological functions including vasodilation, platelet aggregation and neurotransmission.
NO + Guanylate cyclase, soluble => Guanylate cyclase:NO
Takes place in: cytosol
Where:
  Guanylate cyclase, soluble = complex of Guanylate cyclase soluble subunit alpha, 2 Mg2+, Guanylate cyclase soluble subunit beta
  Guanylate cyclase soluble subunit alpha = any of GUCY1A2, GUCY1A3 (GUCY1A1)
  Guanylate cyclase soluble subunit beta = any of GUCY1B3 (GUCY1B1), GUCY1B2
  Guanylate cyclase:NO = complex of NO, Guanylate cyclase, soluble
PMID: 19089323
Follows, from another pathway: Nitric Oxide Synthase (NOS) produces Nitric Oxide (NO) (in Nitric oxide stimulates guanylate cyclase)
Followed by: step 10

Step 10: Soluble guanylate cyclase converts GTP to cGMP
Soluble guanylate cyclase (sGC) is a heterodimeric hemoprotein that selectively binds Nitric Oxide (NO). NO binding stimulates the synthesis of cGMP, which then binds to phosphodiesterases (PDE), ion-gated channels, and cGMP-dependent protein kinases (cGK) to regulate several physiological functions including vasodilation, platelet aggregation and neurotransmission.
GTP => cGMP + PPi
Takes place in: cytosol
Catalysed by: Guanylate cyclase:NO, guanylate cyclase activity (EC 4.6.1.2)
Activators (+): NO | Guanylate cyclase:CO | NO:sGC:cinaciguat | NO:sGC:sGC stimulators
Where:
  Guanylate cyclase:CO = complex of Guanylate cyclase, soluble, CO
  CO = carbon monoxide
  NO:sGC:cinaciguat = complex of Guanylate cyclase:NO, cinaciguat
  cinaciguat = cinaciguat [Guide to Pharmacology:5168]
  NO:sGC:sGC stimulators = complex of sGC stimulators, Guanylate cyclase:NO
  sGC stimulators = any of BAY412272, ataciguat, IW-1973, Adempas, vericiguat, YC-1
  BAY412272 = BAY412272 [Guide to Pharmacology:5146]
  ataciguat = ataciguat [Guide to Pharmacology:5141]
  IW-1973 = praliciguat [Guide to Pharmacology:9900]
  Adempas = riociguat [Guide to Pharmacology:5257]
  vericiguat = vericiguat [Guide to Pharmacology:10010]
  YC-1 = YC-1 [Guide to Pharmacology:5291]
PMID: 19089323
Leads on, in another pathway, to: cGMP is degraded by PDEs (in cGMP effects); cGMP stimulates Protein Kinase G (in cGMP effects)

Step 11: sGC stimulators bind sGC:NO
Soluble guanylate cyclase (sGC) modulators are small-molecule drugs that bind sGC and enhance nitric oxide (NO)-mediated cGMP signalling, resulting in vasodilation and inhibition of platelet aggregation. The suffix “ciguat” is the unique identifier for this drug class. There are two types of "ciguats"; NOsGC stimulators, which act through allosteric regulation and NOsGC activators, which occupy the heme binding site and work additively with NO (Kraehling & Sessa 2017).
NOsGC stimulators activate sGC independently of NO. This was demonstrated in human platelets by the first allosteric activator lificiguat (YC-1), a benzyl indazol derivative (Friebe et al. 1998). Lificiguat, synergistically with NO, stimulates sGC activity 200-800 fold to result in inhibition of platelet aggregation. A regulatory site on sGC was discovered to be the probable binding site (C239 and C244 regions) for sGC stimulators using the pyrazolopyridine BAY 41-2272, a lificiguat analog (Stasch et al. 2001). BAY 41-2272 induces vasodilation without developing nitrate tolerance, possesses antiplatelet activity and reduces mortality. Optimisation experiments on lificiguat led to the development of riociguat (BAY 63-252, Adempas). Riociguat, activates NOsGC 70-fold at therapeutic concentrations and is the only "ciguat" so far to be approved for the treatment of pulmonary arterial hypertension (PAH) and inoperable chronic thromboembolic pulmonary hypertension (CTEPH) (Schermuly et al. 2008).
Another NOsGC stimulator, vericiguat, shows an optimized pharmacokinetic profile and allows a once daily dosing regimen, unlike riociguat (3 times a day) (Breitenstein et al. 2017). Vericiguat is in clinical trials to determine its efficacy in heart failure, in patients with chronic failure and reduced ejection fraction (Gheorghiade et al. 2015). Praliciguat (IW-1973) is a novel clinical-stage NOsGC stimulator under clinical investigation for the treatment of heart failure with preserved ejection fraction and diabetic nephropathy (Tobin et al. 2018, Breitenstein et al. 2017).
sGC stimulators + Guanylate cyclase:NO => NO:sGC:sGC stimulators
Takes place in: cytosol
PMID: 11242081, 29643251, 18550612, 28360348, 27900610, 26547357, 9855623

Step 12: Cinaciguat binds sGC:NO
Soluble guanylate cyclase (sGC) modulators are small-molecule drugs that bind sGC and enhance nitric oxide (NO)-mediated cGMP signalling. The suffix “ciguat” is the unique identifier for this drug class. There are two types of "ciguats"; NOsGC stimulators, which act through allosteric regulation and NOsGC activators, which occupy the heme binding site and work additively with NO (Kraehling & Sessa 2017).
In the early 2000s, cinaciguat (BAY 58-2667) was identified as a novel NOsGC activator (Stasch et al. 2002). Cinaciguat has been shown to unload the heart in patients with acute decompensated heart failure (ADHF). However, high doses of cinaciguat are associated with hypotension (Erdmann et al. 2013).
Guanylate cyclase:NO + cinaciguat => NO:sGC:cinaciguat
Takes place in: cytosol
PMID: 28360348, 22778174, 12086987

Step 13: DYSF, CAV3 and TRIM72 bind
Mechanical stress and repetitive muscle contraction often causes membrane disruption to the sarcolemma. Healthy muscle is able to repair these disruptions by a Ca2+-dependent pathway. The combination of dysferlin (DYSF), caveolin 3 (CAV3) and tripartite motif-containing protein 72 TRIM72 aka MG53) appears to be essential for the repair of muscle membrane damage (Cai et al. 2009). CAV3 probably acts as a scaffolding protein in caveolar membranes and can interact with DYSF (Matsuda et al. 2001), a surface membrane protein which promotes the fusion of intracellular vesicles with each other and with the sarcolemma at the site of injury. TRIM72 is required for transport of DYSF to the site of injury.
CAV3 [plasma membrane] + TRIM72 [cytoplasmic vesicle membrane] + DYSF [cytoplasmic vesicle membrane] => CAV3:TRIM72:DYSF [plasma membrane]
Activators (+): Ca2+ [cytosol]
Where:
  CAV3:TRIM72:DYSF = complex of CAV3, TRIM72, DYSF
PMID: 11532985, 19380584

Step 14: CAV3:TRIM72:DYSF binds ANXAs
Mechanical stress and repetitive muscle contraction often causes membrane disruption to the sarcolemma. Healthy muscle is able to repair these disruptions by a Ca2+-dependent pathway. The combination of dysferlin (DYSF), caveolin 3 (CAV3) and tripartite motif-containing protein 72 (TRIM72 aka MG53) appears to be essential for the repair of muscle membrane damage (Cai et al. 2009). DYSF subsequently binds annexin A6 (ANXA6), a member of a family of phospholipid-binding proteins in a Ca2+-dependent manner. This interaction has been demonstrated in imaging experiments in zebrafish (Roostalu U & Strahle 2012). This interaction creates a platform for interacting proteins at the sarcolemma membrane surface and sequential recruitment of annexin A1 and A2 (ANXA1 and 2) to the repair site. The human event is deduced on the basis of experiments performed in mice (Lennon et al. 2003).
ANXA2 [cytosol] + CAV3:TRIM72:DYSF [plasma membrane] + ANXA6 [cytosol] + ANXA1 [cytosol] => CAV3:TRIM72:DYSF:ANXA6:ANXA1:ANXA2 [plasma membrane]
Activators (+): Ca2+ [cytosol]
Where:
  CAV3:TRIM72:DYSF:ANXA6:ANXA1:ANXA2 = complex of CAV3, ANXA2, TRIM72, ANXA6, DYSF, ANXA1
PMID: 22421042, 14506282, 19380584

Step 15: T-type VDCC bind T-type VDCC blockers
Voltage-dependent calcium channels (VDCCs) mediate the entry of calcium ions (Ca2+) into excitable cells as well as being involved in a variety of calcium-dependent processes, including muscle contraction, hormone or neurotransmitter release, gene expression, cell motility, cell division and cell death. The CACN isoforms alpha-1G, alpha-1H and alpha1I give rise to T-type calcium currents which mediate pacemaking functions in both neurons and cardiac nodal cells and support calcium signaling in secretory cells and vascular smooth muscle.
Small molecules that block these channels (Perez-Reyes et al. 2009) are generally used to treat hypertension (Triggle 1997, Martin et al. 2000, Godfraind 2014), seizures in epilepsy (Zamponi 2016, Powell et al. 2014), vomiting, nausea and motion sickness (Zamponi et al. 2015).
T-type VDCC blockers [extracellular region] + T-type VDCC [plasma membrane] => T-type VDCC:T-type VDCC blockers [plasma membrane]
Where:
  T-type VDCC blockers = any of mibefradil, benidipine, bepridil, butamben, cinnarizine, felodipine, flunarizine, manidipine, zonisamide, ethosuximide, methsuximide, paramethadione, trimethadione
  mibefradil = mibefradil [Guide to Pharmacology:2522]
  benidipine = benidipine [Guide to Pharmacology:10159]
  bepridil = bepridil [Guide to Pharmacology:2337]
  butamben = butamben [PubChem Compound:2482]
  cinnarizine = cinnarizine [Guide to Pharmacology:9072]
  felodipine = felodipine [Guide to Pharmacology:4190]
  flunarizine = flunarizine [PubChem Compound:941361]
  manidipine = manidipine [Guide to Pharmacology:11739]
  zonisamide = zonisamide [Guide to Pharmacology:7047]
  ethosuximide = ethosuximide [Guide to Pharmacology:7182]
  methsuximide = Methsuximide [PubChem Compound:6476]
  paramethadione = paramethadione [PubChem Compound:8280]
  trimethadione = trimethadione [Guide to Pharmacology:7316]
  T-type VDCC = any of CACNA1G, CACNA1H, CACNA1I
  T-type VDCC:T-type VDCC blockers = complex of T-type VDCC blockers, T-type VDCC
PMID: 18974361, 26362469, 9481611, 10991994, 23834404, 24872348

Step 16: PDE5A dimer binds PDE5A inhibitors
The cGMP-specific phosphodiesterase PDE5A is highly expressed in vascular and bronchial smooth muscle, in renal tubules and in platelets. It is prominent in the retina and the corpus cavernosa, the pair of erectile tissues in the penis. It catalyses the degradation of cGMP in these tissues, facilitating muscle contraction. Clinically used PDE5A inhibitors target PDE5A in vascular muscle to treat erectile dysfunction (Ventimiglia et al. 2016, Gong et al. 2017) and bronchial smooth muscle to treat pulmonary arterial hypertension (Palacios et al. 2020).
Erectile dysfunction drugs such as Viagra (sildenafil), Cialis (tadalafil) and Levitra (vardenafil) inhibit PDE5A (Boolell et al. 1996, Ballard et al. 1998, Moreland et al. 1998), increasing cGMP levels and thereby allowing smooth muscle relaxation and vasodilation. This allows blood flow into the corpus cavernosa leading to erection (Raheem & Kell 2009).
PDE5A inhibitors + PDE5A dimer => PDE5A dimer:PDE5A inhibitors
Takes place in: cytosol
Where:
  PDE5A inhibitors = any of sildenafil, tadalafil, vardenafil, udenafil, avanafil, mirodenafil
  sildenafil = sildenafil [Guide to Pharmacology:4743]
  tadalafil = tadalafil [Guide to Pharmacology:7299]
  vardenafil = vardenafil [Guide to Pharmacology:7320]
  udenafil = udenafil [Guide to Pharmacology:11577]
  avanafil = avanafil [Guide to Pharmacology:7448]
  mirodenafil = mirodenafil [Guide to Pharmacology:11738]
  PDE5A dimer = complex of 2 PDE5A
  PDE5A dimer:PDE5A inhibitors = complex of PDE5A inhibitors, PDE5A dimer
PMID: 9600334, 33088478, 26752541, 28741090, 8858389, 19936151, 9598563

Members (42): ALDH2, ANXA1, ANXA2, ANXA6, CACNA1G, CACNA1H, CACNA1I, CALD1, CALM1, CAV3, DYSF, GUCY1A1, GUCY1A2, GUCY1B1, GUCY1B2, ITGA1, ITGB5, LMOD1, MYH11, MYL10, MYL11, MYL12A, MYL12B, MYL5, MYL6, MYL6B, MYL7, MYL9, MYLK, PAK1, PAK2, PDE5A, PXN, SORBS1, SORBS3, TLN1, TPM1, TPM2, TPM3, TPM4, TRIM72, VCL